Regulator: phenytoin
Type: chemical
Organism: Homo sapiens
Identifier: CHEBI:8107

Targets:
phenytoin (chemical) down-regulates the activity of SCN2A by chemical inhibition. PMID 1658608
phenytoin (chemical) down-regulates the activity of UGT1A1 by chemical inhibition. PMID 21030469